MNXR176024: D-glucuronate dehydrogenase

Reaction: NADH + D-glucarate + 2 H(+) = aldehydo-D-glucuronate + NAD(+) + H2O
Mass and charge balanced.
Compounds:
- NADH (MNXM10; chebi:57945), C21H27N7O14P2, charge -2, SMILES NC(=O)C1=CN([C@@H]2O[C@H](COP(=O)([O-])OP(=O)([O-])OC[C@H]3O[C@@H](N4C=NC5=C4N=CN=C5N)[C@H](O)[C@@H]3O)[C@@H](O)[C@H]2O)C=CC1
- D-glucarate (MNXM1107695; chebi:30612), C6H8O8, charge -2, SMILES O=C([O-])[C@@H](O)[C@@H](O)[C@H](O)[C@@H](O)C(=O)[O-]
- H(+) (MNXM1; mnx:PROTON), H, charge 1, SMILES [H+]
- aldehydo-D-glucuronate (MNXM147428; chebi:142686), C6H9O7, charge -1, SMILES O=C[C@H](O)[C@@H](O)[C@H](O)[C@H](O)C(=O)[O-]
- NAD(+) (MNXM8; chebi:57540), C21H26N7O14P2, charge -1, SMILES NC(=O)C1=CC=C[N+]([C@@H]2O[C@H](COP(=O)([O-])OP(=O)([O-])OC[C@H]3O[C@@H](N4C=NC5=C4N=CN=C5N)[C@H](O)[C@@H]3O)[C@@H](O)[C@H]2O)=C1
- H2O (WATER; mnx:WATER), H2O, charge 0, SMILES [H]O[H]
EC numbers: 1.1.1.-

The same reaction in each source database:
- ModelSEED rxn21788 (D-glucuronate dehydrogenase; RXN-11407.c): H2O + NAD + GLUCURONATE = NADH + 2 H+ + Glucarate
